Reaction: 100 GDP + mannose-inositol phosphorylceramide, ceramide-1 (26C), yeast-specific = 100 GDP-alpha-D-mannose + Inositol phosphorylceramide, ceramide-1 (26C), yeast-specific
Not balanced or not checked.
Compounds:
- GDP (MNXM1103285; chebi:58189), C10H12N5O11P2, charge -3, SMILES NC1=NC2=C(N=CN2[C@@H]2O[C@H](COP(=O)([O-])OP(=O)([O-])[O-])[C@@H](O)[C@H]2O)C(=O)N1
- mannose-inositol phosphorylceramide, ceramide-1 (26C), yeast-specific (MNXM8859; seedM:cpd15260)
- GDP-alpha-D-mannose (MNXM1104188; chebi:57527), C16H23N5O16P2, charge -2, SMILES NC1=NC2=C(N=CN2[C@@H]2O[C@H](COP(=O)([O-])OP(=O)([O-])O[C@H]3O[C@H](CO)[C@@H](O)[C@H](O)[C@@H]3O)[C@@H](O)[C@H]2O)C(=O)N1
- Inositol phosphorylceramide, ceramide-1 (26C), yeast-specific (MNXM8737; seedM:cpd15244)

The same reaction in each source database:
- ModelSEED: GDP-mannose + 0.01 Inositol phosphorylceramide, ceramide-1 (26C), yeast-specific = GDP + H+ + 0.01 mannose-inositol phosphorylceramide, ceramide-1 (26C), yeast-specific

Names: mannose-inositol phosphorylceramide synthase (ceramide-1, 26C), yeast-specific; MIPCS126_SC

Source identifiers: ModelSEED rxn09586
MetaNetX MNXR144660
